A compound

Properties:
- Formula: C24H29NO9
- Exact mass: 475.1842
- Mol weight: 475.49

Reactions:
- UDP-glucuronate + Codeine <=> UDP + this compound (R08261, EC 2.4.1.17)

Pathways:
- Drug metabolism - cytochrome P450 (map00982)

This compound is Codeine-6-glucuronide.
KEGG compound C16577

Cross-references:
- CAS: 20736-11-2
- PubChem: 51090906
- ChEBI: 80580
- NIKKAJI: J426.676E
